Anti-Inflammatory Agents, Non-Steroidal
Rattus norvegicus, Comparative Toxicogenomics Database, MeSH D000894

Interactions in context:
- Anti-Inflammatory Agents, Non-Steroidal inhibits the reaction [Morphine results in increased expression of IL1B mRNA] (PMID 21081778)
- Anti-Inflammatory Agents, Non-Steroidal inhibits the reaction [Morphine results in increased expression of IL1B protein] (PMID 21081778)
- Anti-Inflammatory Agents, Non-Steroidal inhibits the reaction [Morphine results in increased expression of IL6 mRNA] (PMID 21081778)
- Anti-Inflammatory Agents, Non-Steroidal inhibits the reaction [Morphine results in increased expression of IL6 protein] (PMID 21081778)
- Anti-Inflammatory Agents, Non-Steroidal inhibits the reaction [Morphine results in increased expression of TNF mRNA] (PMID 21081778)
- Anti-Inflammatory Agents, Non-Steroidal inhibits the reaction [Morphine results in increased expression of TNF protein] (PMID 21081778)
